RHEA:44456: an N-acylsphing-4-enine + a 1,2-diacyl-sn-glycero-3-phosphocholine = a 1-O-acyl-N-acylsphing-4-enine + a 1-acyl-sn-glycero-3-phosphocholine

Left side:
- an N-acylsphing-4-enine [N-acylsphingosine]: CHEBI:52639; formula C19H36NO3R, charge 0; SMILES [1*]C(=O)N[C@@H](CO)[C@H](O)/C=C/CCCCCCCCCCCCC
- a 1,2-diacyl-sn-glycero-3-phosphocholine [1,2-diacyl-sn-glycero-3-phosphocholine]: CHEBI:57643; formula C10H18NO8PR2, charge 0; SMILES [1*]C(=O)OC[C@H](COP(=O)([O-])OCC[N+](C)(C)C)OC([2*])=O
Right side:
- a 1-O-acyl-N-acylsphing-4-enine [1-O-acyl-N-acylsphingosine]: CHEBI:76222; formula C20H35NO4R2, charge 0; SMILES *C(=O)N[C@@H](COC(*)=O)[C@H](O)/C=C/CCCCCCCCCCCCC
- a 1-acyl-sn-glycero-3-phosphocholine [1-O-acyl-sn-glycero-3-phosphocholine]: CHEBI:58168; formula C9H19NO7PR, charge 0; SMILES [1*]C(=O)OC[C@@H](O)COP(=O)([O-])OCC[N+](C)(C)C
Reaction SMILES (left to right): [1*]C(=O)N[C@@H](CO)[C@H](O)/C=C/CCCCCCCCCCCCC.[1*]C(=O)OC[C@]([H])(COP(=O)([O-])OCC[N+](C)(C)C)OC([2*])=O>>*C(=O)N[C@@H](COC(*)=O)[C@H](O)/C=C/CCCCCCCCCCCCC.[1*]C(=O)OC[C@@H](O)COP(=O)([O-])OCC[N+](C)(C)C
Status: approved, chemically balanced.
General form of 1 reaction(s):
- N-(acetyl)-sphing-4-enine + a 1,2-diacyl-sn-glycero-3-phosphocholine = 1-O-acyl-N-(acetyl)-sphing-4-enine + a 1-acyl-sn-glycero-3-phosphocholine (RHEA:44508)

Literature: PMID:16837646
